Organism: Aspergillus lentulus IFM 54703
Core enzymes: NRPS

Genes, in cluster order
- alsidE (ALT_2306; GAQ04985.1; 2109 aa, -): nonribosomal peptide synthetase AlsidE

References: PMID 36706030, doi:10.1021/jacs.2c13188

The cluster makes fumarylazlactone (FunBGCs FBGC00533).